Text mining of the figure suggests these Homo sapiens genes: A2M, CGN, PALS2, OCLN, SYMPK, CDC42, MTMR2, CDH1, ATF2, ELK1, MAGI2

Caption: IPA-inferred Sertoli cell – Sertoli cell junction signalling pathway. The figure shows the significant deregulation of the Sertoli cell pathway generated by the analysis of both up- and down-regulated transcript datasets, mainly involved in Blood-Testis-Barrier maintenance. In grey are labelled the genes deregulated in KS testis vs. control testis.
Paper: Deregulation of sertoli and leydig cells function in patients with klinefelter syndrome as evidenced by testis transcriptome analysis. Marco D’Aurora, et al. BMC Genomics. 2015;16(1):156. PMC4362638, F4
Pathway figure: IPA-inferred Sertoli cell – Sertoli cell junction signalling pathway
